AT5G45920, GDSL esterase/lipase (Arabidopsis thaliana)

Lipid-related gene in the LIPID MAPS Proteome Database (LMP010330). Gene ID 834632. UniProt Q6NMR9.

Synonyms: K15I22.12; K15I22_12
Alternate names: GDSL esterase/lipase
EC Number: 3.1.1.-
Similarity: Belongs to the 'GDSL' lipolytic enzyme family. {ECO:0000305}.
GO function: hydrolase activity, acting on ester bonds (IEA)
GO process: lipid catabolic process (IEA)
Domains: Lipase, GDSL